# Prolactin
KEGG compound C18201
Also called: PRL

## Properties
Sequence: Leu Pro Ile Cys Pro Gly Gly Ala Ala Arg Cys Gln Val Thr Leu Arg Asp Leu Phe Asp Arg Ala Val Val Leu Ser His Tyr Ile His Asn Leu Ser Ser Glu Met Phe Ser Glu Phe Asp Lys Arg Tyr Thr His Gly Arg Gly Phe Ile Thr Lys Ala Ile Asn Ser Cys His Thr Ser Ser Leu Ala Thr Pro Glu Asp Lys Glu Gln Ala Gln Gln Met Asn Gln Lys Asp Phe Leu Ser Leu Ile Val Ser Ile Leu Arg Ser Trp Asn Glu Pro Leu Tyr His Leu Val Thr Glu Val Arg Gly Met Gln Glu Ala Pro Glu Ala Ile Leu Ser Lys Ala Val Glu Ile Glu Glu Gln Thr Lys Arg Leu Leu Glu Gly Met Glu Leu Ile Val Ser Gln Val His Pro Glu Thr Lys Glu Asn Glu Ile Tyr Pro Val Trp Ser Gly Leu Pro Ser Leu Gln Met Ala Asp Glu Glu Ser Arg Leu Ser Ala Tyr Tyr Asn Leu Leu His Cys Leu Arg Arg Asp Ser His Lys Ile Asp Asn Tyr Leu Lys Leu Leu Lys Cys Arg Ile Ile His Asn Asn Asn Cys
Type: Peptide
Organism: Homo sapiens

## Classification
Compounds with biological roles > Hormones and transmitters > Peptide hormones > Prolactin
Bioactive peptides > Pituitary hormones > Anterior pituitary hormone

## Cross-references
CAS: 9002-62-4
PubChem: 96024416
ChEBI: 81580
NIKKAJI: J276.283H
